CTP biosynthesis via de novo pathway in Streptococcus thermophilus (strain ATCC BAA-491 / LMD-9)

Class: Pyrimidine metabolism

Sub-pathway: UDP from UMP (UMPK route)
Step 1 of 1: Uridylate kinase, gene pyrH (STER_0474), UniProt Q03M16, EC 2.7.4.22
  UMP + ATP = UDP + ADP [RHEA:24400]
  Regulation: Allosterically activated by GTP. Inhibited by UTP.
  Location: Cytoplasm
  Evidence for the pathway: by sequence model
